Ganglioside GQ1b alpha(d18:0)
=============================

SwissLipids class SLM:000758575.
Synonyms: N-acetyl-alpha-neuraminosyl-(2->3)-beta-D-galactosyl-(1->3)-[N-acetyl-alpha-neuraminosyl-(2->6)]-N-acetyl-beta-D-galactosaminyl-(1->4)-[N-acetyl-alpha-neuraminosyl-(2->8)-N-acetyl-alpha-neuraminosyl-(2->3)]-beta-D-galactosyl-(1->4)-beta-D-glucosyl-(1<->1')-ceramide(d18:0)(4-)
Parent class: Ganglioside GQ1b alpha
Formula: C89H145N6O55R
SMILES: [C@@]1(O[C@H]2[C@H]([C@H](O[C@H]([C@@H]2O)O[C@@H]3[C@H](O[C@@H](OC[C@@H]([C@@H](CCCCCCCCCCCCCCC)O)NC(=O)*)[C@@H]([C@H]3O)O)CO)CO)O[C@H]4[C@@H]([C@H]([C@@H](O)[C@H](O4)CO[C@]5(O[C@]([C@@H]([C@H](C5)O)NC(C)=O)([C@@H]([C@H](O)CO)O)[H])C([O-])=O)O[C@@H]6O[C@@H]([C@@H]([C@@H]([C@H]6O)O[C@]7(O[C@]([C@@H]([C@H](C7)O)NC(C)=O)([C@@H]([C@@H](CO)O)O)[H])C([O-])=O)O)CO)NC(C)=O)(O[C@]([C@H](NC(=O)C)[C@H](C1)O)([C@@H]([C@H](O[C@]8(O[C@]([C@@H]([C@H](C8)O)NC(C)=O)([C@@H]([C@@H](CO)O)O)[H])C([O-])=O)CO)O)[H])C([O-])=O
ChEBI: CHEBI:141712
Lipid structures in the class: 85